Differentiation in bacteria:transcription factors and signaling systems

Functional roles, each with the reactions it catalyses.

Adenylate cyclase
  ATP <=> PPi + cAMP (rxn00065)

Class: Experimental Subsystems > Bacterial cytostatics,differentiation factors and antibiotics